MNXR179867: R_octanoyl_[acp]_sulfur_sulfurtransferase

Reaction: 5'-deoxyadenosine + Lipoyl-ACP + L-methionine = 2 sulfur + S-adenosyl-L-methionine + Octanoyl-ACP
Not balanced or not checked.
Compounds:
- 5'-deoxyadenosine (MNXM1103313; chebi:17319), C10H13N5O3, charge 0, SMILES C[C@H]1O[C@@H](N2C=NC3=C2N=CN=C3N)[C@H](O)[C@@H]1O
- Lipoyl-ACP (MNXM732087; seedM:cpd14956)
- L-methionine (MNXM738804; chebi:57844), C5H11NO2S, charge 0, SMILES CSCC[C@H]([NH3+])C(=O)[O-]
- sulfur (MNXM1107418; chebi:26833), S, charge 0, SMILES S
- S-adenosyl-L-methionine (MNXM1363767; chebi:59789), C15H23N6O5S, charge 1, SMILES C[S+](CC[C@H]([NH3+])C(=O)[O-])C[C@H]1O[C@@H](N2C=NC3=C2N=CN=C3N)[C@H](O)[C@@H]1O
- Octanoyl-ACP (MNXM728540; seedM:cpd11470)

The same reaction in each source database:
- ModelSEED rxn31529 (R_octanoyl_[acp]_sulfur_sulfurtransferase; R_R07768_c): S-Adenosyl-L-methionine + 2 S + Octanoyl-ACP = L-Methionine + H+ + 5'-Deoxyadenosine + Lipoyl-ACP
